ModelSEED model template for microbial. Each reaction is followed by the functional roles that bring it into a model.

H2O + Glycodeoxycholate <=> Glycine + Deoxycholate (rxn03094; conditional)
H2O + Taurodeoxycholate <=> Taurine + Deoxycholate (rxn03095; conditional)
H2O + 4-Carboxy-2-hydroxymuconate semialdehyde <=> Formate + H+ + 4-Carboxy-2-oxo-4-pentanoate (rxn03096; gapfilling)
H2O + 5-(4-Acetoxybut-1-ynyl)-2,2'-bithiophene <=> Acetate + H+ + 5-(4-Hydroxybut-1-ynyl)-2,2'-bithiophene (rxn03098; conditional)
NADH + O2 + H+ + 4,4-Dimethyl-5alpha-cholest-7-en-3beta-ol <=> H2O + NAD + 4beta-Hydroxymethyl-4alpha-methyl-5alpha-cholest-7-en-3beta-ol (rxn03104; conditional)
S-Adenosyl-L-methionine + 3',4',5,6-Tetrahydroxy-3,7-dimethoxyflavone <=> S-Adenosyl-homocysteine + 3',4',5-Trihydroxy-3,6,7-trimethoxyflavone (rxn03105; conditional)
H2O + 3-D-Glucuronosyl-N2,6-disulfo-beta-D-glucosamine <=> Glucuronate + N2,6-Disulfo-D-glucosamine (rxn03110; conditional)
H2O + 5-(3,4-Diacetoxybut-1-ynyl)-2,2'-bithiophene <=> Acetate + H+ + 5-(3-Hydroxy-4-acetoxybut-1-ynyl)-2,2'-bithiophene (rxn03119; conditional)
H2O + D-Galactosyl-3-(N-acetyl-beta-D-galactosaminyl)-L-serine <=> L-Serine + D-Galactosyl-3-N-acetyl-beta-D-galactosamine (rxn03121; conditional)
CMP-N-acetylneuraminate + N-Acetyllactosamine <=> CMP + H+ + alpha-N-Acetylneuraminyl-2,6-beta-D-galactosyl-1,4-N-acetyl-beta-D- glucosamine (rxn03124; conditional)
(E)-2-(2-Furyl)-3-(5-nitro-2-furyl)acrylamide <=> (Z)-2-(2-Furyl)-3-(5-nitro-2-furyl)acrylamide (rxn03125; conditional)
  requires: furylfuramide isomerase (EC 5.2.1.6)
NADP + Alprostadil <=> NADPH + H+ + (13E)-11alpha-Hydroxy-9,15-dioxoprost-13-enoate (rxn03131; conditional)
  requires: 15-hydroxyprostaglandin dehydrogenase (NADP+) (EC 1.1.1.197)
PGA1 <=> Prostaglandin C1 (rxn03138; conditional)
UDP-glucose + Nuatigenin <=> UDP + H+ + (20S,22S,25S)-22,25-Epoxyfurost-5-ene-3beta,26-diol 3-O-beta-D-glucoside (rxn03143; conditional)
O2 + 5-Amino-4-chloro-2-(2,3-dihydroxyphenyl)-3(2H)-pyridazinone <=> 2 H+ + 5-Amino-4-chloro-2-(2-hydroxymuconoyl)-3(2H)-pyridazinone (rxn03157; conditional)
  requires: chloridazon-catechol dioxygenase (EC 1.13.11.36)
H2O + Methyl (2E,6E)-(10R,11S)-10,11-epoxy-3,7,11-trimethyltrideca-2,6-dienoate <=> H+ + Methanol + (2E,6E)-10,11-Epoxy-3,7,11-trimethyltridecadienoic acid (rxn03160; conditional)
  requires: juvenile-hormone esterase (EC 3.1.1.59)
H2O + Hepoxilin A3 <=> Trioxilin A3 (rxn03161; conditional)
  requires: hepoxilin-epoxide hydrolase (EC 3.3.2.7)
NADP + (+/-)-Dihydrobunolol <=> NADPH + H+ + (+/-)-Bunolol (rxn03169; conditional)
  requires: dihydrobunolol dehydrogenase (EC 1.1.1.160)
4alpha-Methylcholesta-8-en-3beta-ol <=> Methostenol (rxn03192; conditional)
NADPH + H+ + 4-Androsten-16alpha-ol-3,17-dione <=> NADP + 16alpha-Hydroxydehydroepiandrosterone (rxn03199; gapfilling)
S-Adenosyl-L-methionine + (R,S)-Tetrahydrobenzylisoquinoline <=> S-Adenosyl-homocysteine + H+ + N-Methyl-(R,S)-tetrahydrobenzylisoquinoline (rxn03226; conditional)
S-Adenosyl-L-methionine + Norlaudanosoline <=> S-Adenosyl-homocysteine + H+ + 6-O-Methylnorlaudanosoline (rxn03228; conditional)
S-Adenosyl-L-methionine + (S)-Tetrahydroprotoberberine <=> S-Adenosyl-homocysteine + H+ + cis-N-Methyl-(S)-7,8,13,14-tetrahydroprotoberberine (rxn03229; conditional)
1-Alkyl-2-arachidonyl-sn-glycero-3-phosphocholine + 1-Radyl-2-lyso-sn-glycero-3-phosphoethanolamine <=> 1-Alkyl-sn-glycero-3-phosphocholine + 1-Alkyl-2-arachidonyl-sn-glycero-3-phosphoethanolamine (rxn03230; conditional)
Phaseollidin hydrate <=> H2O + Phaseollidin (rxn03233; conditional)
NAD + 4-Androsten-11beta-ol-3,17-dione <=> NADH + H+ + Adrenosterone (rxn03255; gapfilling)
NADP + GDP-L-rhamnose <=> NADPH + H+ + GDP-4-oxo-L-rhamnose (rxn03269; gapfilling)
4-Carboxy-4-hydroxy-2-oxoadipate <=> H2O + 4-Carboxy-2-oxo-3-hexenedioate (rxn03272; conditional)
NADPH + O2 + H+ + 5-Cholestene <=> H2O + NADP + 5,6beta-Epoxy-5beta-cholestane (rxn03277; conditional)
NAD + 5beta-Cholestane-3alpha,7alpha,26-triol <=> NADH + H+ + 3alpha,7alpha-Dihydroxy-5beta-cholestan-26-al (rxn03282; conditional)
  requires: alcohol dehydrogenase (EC 1.1.1.1)
Glycine + Chenodeoxyglycocholoyl-CoA <=> CoA + 2 H+ + Chenodeoxyglycocholate (rxn03298; gapfilling)
NAD + Tetrahydrocorticosterone <=> NADH + H+ + 5beta-Pregnane-3alpha,21-diol-11,20-dione (rxn03309; gapfilling)
H2O + 2-Hydroxyhepta-2,4-dienedioate <=> 4-Hydroxy-2-ketopimelate (rxn03347; conditional)
4-(2-Amino-5-hydroxyphenyl)-2,4-dioxobutanoate <=> H2O + 6-Hydroxykynurenate (rxn03363; gapfilling)
CO2 + 5-(2'-Formylethyl)-4,6-dihydroxypicolinate <=> 2 H+ + 5-(3'-Carboxy-3'-oxopropyl)-4,6-dihydroxypicolinate (rxn03367; gapfilling)
ATP + Adenylylselenate <=> ADP + H+ + 3'-Phosphoadenylylselenate (rxn03372; conditional)
NADPH + O2 + H+ + 2-Hexaprenylphenol <=> H2O + NADP + 2-Hexaprenyl-6-hydroxyphenol (rxn03388; conditional)
S-Adenosyl-L-methionine + Luteolin <=> S-Adenosyl-homocysteine + 3-Methoxyapigenin (rxn03410; conditional)
Retinene 2 <=> 11-cis-Dehydroretinal (rxn03416; gapfilling)
H+ + 4-Hydroxy-L-threonine <=> CO2 + 3-Aminopropane-1,2-diol (rxn03447; conditional)
H2O + CPD-19631 <=> Galactose + GA2 (rxn03462; conditional)
  requires: beta-galactosidase (EC 3.2.1.23)
NAD + Galactitol 1-phosphate <=> NADH + H+ + L-Tagatose 6-phosphate (rxn03489; conditional)
  requires: galactitol-1-phosphate 5-dehydrogenase (EC 1.1.1.251)
NADH + O2 + 2 H+ + Quinolin-4-ol <=> H2O + NAD + Quinoline-3,4-diol (rxn03494; conditional)
  requires: 4-hydroxyquinoline 3-monooxygenase (EC 1.14.13.62)
O2 + 2-Methylquinoline-3,4-diol <=> H+ + CO + N-Acetylanthranilate (rxn03495; conditional)
  requires: 3-hydroxy-2-methylquinolin-4-one 2,4-dioxygenase (EC 1.13.11.48)
NADH + O2 + H+ + 2-Quinolone <=> NAD + 2,5,6-Trihydroxy-5,6-dihydroquinoline (rxn03497; conditional)
NADH + O2 + H+ + 2-Quinolone <=> H2O + NAD + Quinolin-2,8-diol (rxn03498; conditional)
S-Adenosyl-L-methionine + Norcoclaurine <=> S-Adenosyl-homocysteine + H+ + Coclaurine (rxn03500; conditional)
H+ + Carboxyphosphonoenolpyruvate <=> CO2 + (Hydroxyphosphinyl)pyruvate (rxn03501; conditional)
H2O + Lacto-N-tetraose <=> Lacto-N-biose + beta-D-Gal-(1->4)-D-Glc (rxn03502; conditional)
H2O + Phthalylamide <=> Phthalate + Substituted amine (rxn03503; conditional)
H2O + Methylenediurea <=> NH3 + N-(Carboxyaminomethyl)urea (rxn03506; conditional)
2 H+ + N-(Carboxyaminomethyl)urea <=> CO2 + N-(Aminomethyl)urea (rxn03507; conditional)
H+ + 2-Aryl-2-methylmalonate <=> CO2 + 2-Arylpropionate (rxn03509; conditional)
16-alpha-Hydroxypregnenolone <=> H2O + 16,17-Didehydropregnenolone (rxn03510; conditional)
H2O + NADP + Pyrogallol <=> NADPH + O2 + H+ + Resorcin (rxn03564; gapfilling)
H2O + DNTP <=> H+ + H2S + Paraoxon (rxn03572; gapfilling)
H2O + 2-Hydroxy-5-methyl-cis,cis-muconic semialdehyde <=> Formate + H+ + 2-Oxohex-trans-4-enoate (rxn03608; conditional)
NAD + cis-1,2-Dihydroxy-1,2-dihydrodibenzothiophene <=> NADH + H+ + 1,2-Dihydroxydibenzothiophene (rxn03621; conditional)
NAD + (1S,3R,4S)-3,4-Dihydroxycyclohexane-1-carboxylate <=> NADH + H+ + (1S,4S)-4-Hydroxy-3-oxocyclohexane-1-carboxylate (rxn03626; conditional)
  requires: hydroxycyclohexanecarboxylate dehydrogenase (EC 1.1.1.166)
O2 + 8'-apo-beta-Carotenol <=> 14'-apo-beta-Carotenal + 2-Methyl-6-oxohepta-2,4-dienal (rxn03629; gapfilling)
H2O + O2 + N-Methylputrescine <=> NH3 + H2O2 + 4-Methylaminobutanal (rxn03639; conditional)
H+ + Methylmalonyl-CoA <=> CO2 + Propionyl-CoA (rxn03674; conditional)
O2 + 2 2,4,5-Trichlorophenoxyacetic acid <=> 2 Glyoxalate + 2 2,4,5-Trichlorophenol (rxn03718; gapfilling)
O2 + 2 Ethylenzene <=> 2 1-Phenylethanol (rxn03725; gapfilling)
H2O + 12-Dehydrotetracycline <=> Oxytetracycline (rxn03759; gapfilling)
H2O + NADP + 4-Hydroxy-6-methylpretetramide <=> NADPH + H+ + 4-Dedimethylamino-4-oxo-anhydrotetracycline (rxn03760; gapfilling)
CO2 + Styrene <=> 3-Isochromanone (rxn03828; gapfilling)
H2O + 6-Oxo-2-hydroxycyclohexane-1-carboxyl-CoA <=> H+ + 3-Hydroxypimelyl-CoA (rxn03872; conditional)
H2O + 6-Hydroxycyclohex-1-enecarbonyl-CoA <=> 2,6-Dihydroxycyclohexane-1-carboxyl-CoA (rxn03881; conditional)
NAD + Sulcatol <=> NADH + H+ + Sulcatone (rxn03948; conditional)
  requires: sulcatone reductase (EC 1.1.1.260)
NADP + 1,5-Anhydroglucitol <=> NADPH + H+ + 1,5-Anhydro-D-fructose (rxn03952; conditional)
  requires: 1,5-anhydro-D-fructose reductase (EC 1.1.1.263)
NAD + 2-(R)-Hydroxypropyl-CoM <=> NADH + H+ + 2-Oxopropyl-CoM (rxn03959; conditional)
  requires: 2-(R)-hydroxypropyl-CoM dehydrogenase (EC 1.1.1.268)
NAD + 2-(S)-Hydroxypropyl-CoM <=> NADH + H+ + 2-Oxopropyl-CoM (rxn03960; conditional)
  requires: 2-(S)-hydroxypropyl-CoM dehydrogenase (EC 1.1.1.269)
NADP + Lophenol <=> NADPH + H+ + 4alpha-Methyl-5alpha-cholest-7-en-3-one (rxn03961; conditional)
  requires: 3-keto-steroid reductase (EC 1.1.1.270)
NADP + (S)-3-Sulfolactate <=> NADPH + H+ + 3-Sulfopyruvate (rxn03964; conditional)
  requires: (R)-2-hydroxyacid dehydrogenase (EC 1.1.1.272)
NADP + CoA + GSH <=> NADPH + H+ + CoA-glutathione (rxn03980; conditional)
NAD + 2 Mycothiol <=> NADH + H+ + Mycothione (rxn03981; conditional)
NADP + 2 Mycothiol <=> NADPH + H+ + Mycothione (rxn03982; conditional)
O2 + 3-Hydroxy-1H-quinolin-4-one <=> CO + Formylanthranilate (rxn03985; gapfilling)
O2 + 3-Hydroxy-2-methyl-1H-quinolin-4-one <=> CO + N-Acetylanthranilate (rxn03986; gapfilling)
NADPH + O2 + H+ + 4,4-Dimethyl-5alpha-cholest-7-en-3beta-ol <=> H2O + NADP + 4beta-Hydroxymethyl-4alpha-methyl-5alpha-cholest-7-en-3beta-ol (rxn04001; conditional)
H2O + NAD + Phosphonate <=> NADH + Phosphate + 2 H+ (rxn04004; conditional)
S-Adenosyl-L-methionine + 2,4,6-Trichlorophenol <=> S-Adenosyl-homocysteine + 2,4.6-Trichloroanisole (rxn04008; conditional)
L-threo-3-Hydroxyaspartate <=> NH3 + Oxaloacetate (rxn04011; conditional)
S-Adenosyl-L-methionine + Cycloartenol <=> S-Adenosyl-homocysteine + H+ + (24R)-24-Methylcycloarta-25-en-3-beta-ol (rxn04013; conditional)
2-(R)-Hydroxypropyl-CoM <=> CoM + (R)-1,2-Epoxypropane (rxn04014; conditional)
2-(S)-Hydroxypropyl-CoM <=> CoM + (S)-1,2-Epoxypropane (rxn04015; conditional)
S-Adenosyl-L-methionine + trans-Aconitate <=> S-Adenosyl-homocysteine + (E)-2-(Methoxycarbonylmethyl)butenedioate (rxn04017; conditional)
H2O + beta-Primeveroside <=> Alcohol + beta-Primeverose (rxn04035; conditional)
H2O + S-Adenosyl-L-methionine + Cobalt-precorrin 5 <=> S-Adenosyl-homocysteine + 2 H+ + Acetaldehyde + Cobalt-precorrin 6 (rxn04049; conditional)
2 S-Adenosyl-L-methionine + Cobalt-precorrin 6B <=> CO2 + 2 S-Adenosyl-homocysteine + H+ + Cobalt-precorrin 8 (rxn04051; conditional)
H2O + O2 + N-Ethylglycine <=> H2O2 + Glyoxalate + Ethylamine (rxn04094; conditional)
NADP + 3beta-Hydroxy-5beta-pregnane-20-one <=> NADPH + H+ + 5beta-Pregnane-3,20-dione (rxn04141; conditional)
  requires: 3beta-hydroxy-5beta-steroid dehydrogenase (EC 1.1.1.277)
Copalyl diphosphate <=> PPi + Pimaradiene (rxn04173; conditional)
2 S-Adenosyl-L-methionine + dTDP-3-amino-3,4,6-trideoxy-D-glucose <=> 2 S-Adenosyl-homocysteine + 2 H+ + dTDP-D-desosamine (rxn04289; gapfilling)
O2 + beta-Amyrin <=> Soyasapogenol B (rxn04362; gapfilling)
S-Adenosyl-L-methionine + Homoprotocatechuate <=> S-Adenosyl-homocysteine + H+ + 3-Methoxy-4-hydroxyphenylacetate (rxn04380; gapfilling)
Naringenin <=> H2O + H+ + Daidzein (rxn04407; gapfilling)
NADPH + 2 H+ + Dehydroferreirin <=> NADP + Ferreirin (rxn04418; conditional)
H+ + 2-Decarboxytetrangomycin <=> CO2 + Tetrangomycin (rxn04484; gapfilling)
100-1 + dTDP-beta-D-olivose <=> H+ + dTDP + Urdamycin B (rxn04495; gapfilling)
104-2 + dTDP-beta-D-olivose + dTDP-beta-L-rhodinose <=> 2 H+ + 2 dTDP + 124-1 (rxn04497; gapfilling)
Urdamycinone F + dTDP-beta-D-olivose + 2 dTDP-beta-L-rhodinose <=> 3 H+ + 3 dTDP + Urdamycin F (rxn04499; gapfilling)
Urdamycin G + dTDP-beta-D-olivose <=> H+ + dTDP + Urdamycin A (rxn04503; gapfilling)
3 H+ + Tetracenomycin F2 <=> CO + Tetracenomycin M (rxn04537; gapfilling)
H+ + Tetracenomycin F1 <=> CO2 + Decarboxytetracenomycin F1 (rxn04539; gapfilling)
H+ + Tetracenomycin D3 <=> CO2 + Tetracenomycin D1 (rxn04542; gapfilling)
H+ + Tetracenomycin B3 <=> CO2 + Tetracenomycin B1 (rxn04543; gapfilling)
Premithramycinone + dTDP-beta-D-olivose <=> H+ + dTDP + Premithramycin A1 (rxn04548; gapfilling)
ATP + 3-Dimethylallyl-4-hydroxybenzoate + 3-Amino-4,7-dihydroxy-8-methylcoumarin <=> PPi + AMP + Novobiocic acid (rxn04585; gapfilling)
H+ + 3-Dimethylallyl-4-hydroxybenzoate + 3-Amino-4,7-dihydroxy-8-chlorocoumarin <=> H2O + Chlorobiocic acid (rxn04591; gapfilling)
2 NADPH + O2 + 3 H+ + Apigenin <=> H2O + 2 NADP + 2-Hydroxy-2,3-dihydrogenistein (rxn04607; conditional)
UDP-glucose + Quercetin <=> UDP + 2 H+ + Quercimeritrin (rxn04625; conditional)
Malonyl-CoA + Cosmetin <=> CoA + Apigenin 7-(6''-malonylglucoside) (rxn04636; conditional)
H2O + 2-Chloro-3-oxoadipate <=> Succinate + H+ + Chloroacetic acid (rxn04670; gapfilling)
CO2 + Tetralin <=> H+ + 5,6,7,8-Tetrahydro-2-naphthoic acid (rxn04710; gapfilling)
ATP + Lombricine <=> ADP + H+ + N-Phospholombricine (rxn04785; conditional)
H2O + 2-(S-Glutathionyl)acetyl chloride <=> 2 H+ + Cl- + 2-S-Glutathionyl acetate (rxn04900; gapfilling)
NADP + 3beta-Hydroxy-5alpha-pregnane-20-one <=> NADPH + H+ + 5alpha-Pregnane-3,20-dione (rxn04936; conditional)
  requires: 3beta-hydroxy-5alpha-steroid dehydrogenase (EC 1.1.1.278)
NADP + Lactaldehyde <=> NADPH + H+ + 2-Oxopropanal (rxn04937; conditional)
  requires: methylglyoxal reductase (NADPH-dependent) (EC 1.1.1.283)
NAD + L-Iditol <=> NADH + H+ + L-Sorbose (rxn04943; conditional)
  requires: L-iditol 2-dehydrogenase (EC 1.1.1.14)
NAD + L-Hydroxyproline <=> NADH + 2 H+ + 4-Oxoproline (rxn04944; conditional)
  requires: 4-oxoproline reductase (EC 1.1.1.104)
O2 + L-2-Hydroxyphytanate <=> H2O2 + 2-Oxophytanate (rxn04949; conditional)
  requires: hydroxyphytanate oxidase (EC 1.1.3.27)
O2 + Xylitol <=> H2O2 + Xylose (rxn04950; conditional)
  requires: alditol oxidase (EC 1.1.3.41)
NADH + O2 + H+ <=> NAD + H2O2 (rxn04957; conditional)
  requires: NAD(P)H oxidase (EC 1.6.3.1)
NADPH + O2 + H+ <=> NADP + H2O2 (rxn04958; conditional)
  requires: NAD(P)H oxidase (EC 1.6.3.1)
NADP + 2 CoA <=> NADPH + H+ + CoA-disulfide (rxn04960; conditional)
O2 + Acetylacetone <=> Acetate + H+ + 2-Oxopropanal (rxn04964; conditional)
  requires: acetylacetone-cleaving enzyme (EC 1.13.11.50)
NADPH + O2 + H+ + (E)-Cinnamate <=> H2O + NADP + 2-Coumarate (rxn04970; conditional)
NADPH + O2 + H+ + 2,3,5,6-Tetrachlorophenol <=> H2O + NADP + Tetrachlorohydroquinone (rxn04972; conditional)
NADPH + O2 + Liquiritigenin <=> H2O + NADP + Licodione (rxn04977; conditional)
NADPH + O2 + H+ + Phenylacetone <=> H2O + NADP + benzylacetate (rxn04980; conditional)
NADPH + O2 + H+ + Taurochenodeoxycholate <=> H2O + NADP + Taurohyocholate (rxn04984; conditional)
  requires: taurochenodeoxycholate 6alpha-hydroxylase (EC 1.14.13.97)
O2 + Isosalipurpol <=> H2O + Aureusidin (rxn05000; conditional)
O2 + 2 Eriodictyol chalcone <=> 2 H2O + 2 Aureusidin (rxn05001; conditional)
S-Adenosyl-L-methionine + Isoliquiritigenin <=> S-Adenosyl-homocysteine + H+ + 2'-O-Methylisoliquiritigenin (rxn05009; conditional)
2 alpha,alpha'-Trehalose 6-mycolate <=> TRHL + alpha,alpha'-Trehalose 6,6'-bismycolate (rxn05015; conditional)
Phosphate + 2-alpha-D-Glucosyl-D-glucose <=> D-Glucose + beta-D-Glucose 1-phosphate (rxn05025; conditional)
H2O + 5'-Ribonucleotide <=> Phosphate + Ribonucleoside (rxn05050; conditional)
H2O + N8-Acetylspermidine <=> Acetate + Spermidine (rxn05052; conditional)
H2O + N-Acetylphenylethylamine <=> Acetate + Phenethylamine (rxn05053; conditional)
H2O + Cyanuric acid <=> CO2 + Biuret (rxn05057; conditional)
H+ + D-Dopachrome <=> CO2 + DHI (rxn05062; conditional)
7alpha,12alpha-Dihydroxy-3-oxochol-4-enoate <=> H2O + 12alpha-Hydroxy-3-oxochola-4,6-dienoate (rxn05066; conditional)
3 O2 + 6-(2-Amino-2-carboxyethyl)-7,8-dioxo-7,8-dihydroquinoline-2,4- dicarboxylate <=> 2 H2O + 2 H2O2 + H+ + Pyrroloquinoline-quinone (rxn05086; gapfilling)
H2O + O2 + Prenyl-L-cysteine <=> H2O2 + L-Cysteine + Prenal (rxn05089; conditional)
O2 + D-Tryptophan <=> N-Formyl-D-kynurenine (rxn05090; conditional)
  requires: indoleamine 2,3-dioxygenase (EC 1.13.11.52)
NADPH + O2 + H+ + Isoflavone <=> H2O + NADP + 2'-Hydroxyisoflavone (rxn05099; conditional)
S-Adenosyl-L-methionine + 7-Hydroxyisoflavone <=> S-Adenosyl-homocysteine + 7-Methoxyisoflavone (rxn05102; conditional)
2-Methylcitrate <=> Methylisocitrate (rxn05745; gapfilling)
H2O + Dinucleotide <=> 2 H+ + 2 Mononucleotide (rxn05763; conditional)
O2 + 4 R'C(R)SH <=> 2 H2O + 2 R'C(R)S-S(R)CR' (rxn05764; conditional)
ATP + Nucleoside phosphate <=> ADP + NDP (rxn05814; conditional)
ATP + RNA <=> PPi + AMP + RNA(circular) (rxn05841; conditional)
  requires: RNA ligase (ATP) (EC 6.5.1.3)
H2O + Acyl phosphate <=> Phosphate + Carboxylic acid (rxn05854; conditional)
H2O + 5'-Acylphosphoadenosine <=> AMP + Carboxylic acid + H+ (rxn05855; conditional)
H2O + 3-Acylpyruvate <=> Pyruvate + Carboxylic acid (rxn05856; conditional)
H2O + S-Acylglutathione <=> GSH + Carboxylic acid (rxn05858; conditional)
NAD + Secondary alcohol <=> NADH + H+ + Ketone (rxn05872; conditional)
  requires: alcohol dehydrogenase (EC 1.1.1.1)
NADP + 1-Alcohol <=> NADPH + H+ + RCHO (rxn05873; conditional)
  requires: alcohol dehydrogenase (NADP+) (EC 1.1.1.2) OR alcohol dehydrogenase [NAD(P)+] (EC 1.1.1.71)
H2O + Phosphate monoester <=> Phosphate + Alcohol + H+ (rxn05874; conditional)
H2O + Carboxylic ester <=> Carboxylic acid + Alcohol (rxn05878; conditional)
O2 + 1-Alcohol <=> H2O2 + RCHO (rxn05883; conditional)
  requires: alcohol oxidase (EC 1.1.3.13)
H2O + 3-Chloro-D-alanine <=> NH3 + Pyruvate + H+ + Cl- (rxn05922; conditional)
  requires: 3-chloro-D-alanine dehydrochlorinase (EC 4.5.1.2)
H2O + H+ + N-Acyl-L-amino acid <=> Carboxylic acid + L-Amino acid (rxn05953; conditional)
H2O + O2 + N-Methyl-L-amino acid <=> H2O2 + Formaldehyde + L-Amino acid (rxn05954; conditional)
H2O + 4-Chlorobenzoate <=> H+ + Cl- + 4-Hydroxybenzoate (rxn05961; conditional)
  requires: 4-chlorobenzoate dehalogenase (EC 3.8.1.6)
H2O + Dolichyl beta-D-mannosyl phosphate <=> D-Mannose + Dolichyl phosphate (rxn05972; gapfilling)
H2O + NAD + 2-Oxoaldehyde <=> NADH + 2 H+ + 2-Oxo acid (rxn05975; conditional)
H2O + NADP + 2-Oxoaldehyde <=> NADPH + 2 H+ + 2-Oxo acid (rxn05976; conditional)
O2 + (S)-2-Hydroxyacid <=> H2O2 + H+ + 2-Oxo acid (rxn05979; conditional)
  requires: (S)-2-hydroxy-acid oxidase (EC 1.1.3.15)
(2R,3S)-2,3-Dimethylmalate <=> Pyruvate + Propionate (rxn05988; gapfilling)
H2O + beta-L-Arabinoside <=> Alcohol + L-Arabinose (rxn06035; conditional)
H2O + O2 + RCH2NH2 <=> NH3 + H2O2 + RCHO (rxn06056; conditional)
  requires: monoamine oxidase (EC 1.4.3.4)
H2O + Anilide <=> Carboxylic acid + Aniline (rxn06058; conditional)
H2O + O-Acylcarnitine <=> Carboxylic acid + Carnitine (rxn06062; conditional)
H2O + NAD + Long-chain aldehyde <=> NADH + H+ + Long-chain carboxylate (rxn06082; conditional)
H2O + 2 H+ + N-Carbamoyl-D-amino acid <=> CO2 + NH3 + D-Amino acid (rxn06123; conditional)
  requires: N-carbamoyl-D-amino-acid hydrolase (EC 3.5.1.77)
H2O + 3'-Phosphopolynucleotide <=> Phosphate + Polynucleotide (rxn06142; conditional)
H2O + 5'-Phosphopolynucleotide <=> Phosphate + Polynucleotide (rxn06143; conditional)
O2 + Secondary alcohol <=> H2O2 + Ketone (rxn06147; conditional)
  requires: secondary-alcohol oxidase (EC 1.1.3.18)
2 NADPH + 2 O2 + 2 H+ + Naringenin <=> 2 H2O + 2 NADP + Dihydrotricetin (rxn06166; conditional)
H2O + 2-Deoxy-alpha-D-glucoside <=> Alcohol + 2-Deoxy-D-glucose (rxn06184; conditional)
H2O + L-2-Amino-4-chloropent-4-enoate <=> NH3 + H+ + Cl- + Oxopent-4-enoate (rxn06188; conditional)
  requires: L-2-amino-4-chloropent-4-enoate dehydrochlorinase (EC 4.5.1.4)
H2O + Protein glutamine <=> NH3 + Protein glutamate (rxn06194; conditional)
N-Acyl-D-glucosamine <=> N-Acyl-D-mannosamine (rxn06208; conditional)
ATP + 2-Glyceride <=> ADP + H+ + 2-Acyl-sn-glycerol 3-phosphate (rxn06234; conditional)
  requires: acylglycerol kinase (EC 2.7.1.94)
Phosphate + N-Acylneuraminate 9-phosphate <=> H2O + Phosphoenolpyruvate + N-Acyl-D-mannosamine 6-phosphate (rxn06239; conditional)
S-Adenosyl-L-methionine + Amine <=> S-Adenosyl-homocysteine + Methylated amine (rxn06248; conditional)
  requires: amine N-methyltransferase (EC 2.1.1.49)
NAD + Alditol <=> NADH + H+ + Aldose (rxn06252; conditional)
  requires: aldehyde reductase (EC 1.1.1.21)
NADP + Alditol <=> NADPH + H+ + Aldose (rxn06253; conditional)
  requires: aldehyde reductase (EC 1.1.1.21)
NADH + O2 + H+ + Alkene <=> H2O + NAD + Epoxide (rxn06255; conditional)
Monocarboxylic acid amide <=> H2O + R-CN (rxn06258; conditional)
NAD + D-Aldose <=> NADH + H+ + Gluconolactone (rxn06263; conditional)
  requires: aldose 1-dehydrogenase (EC 1.1.1.121)
Rhodopsin <=> Bathorhodopsin (rxn06276; gapfilling)
H2O + NADP + (-)-Medicarpin <=> NADPH + H+ + Vestitone (rxn06278; conditional)
  requires: pterocarpin synthase (EC 1.1.1.246)
H2O + S-Alkyl-L-cysteine <=> NH3 + Pyruvate + Alkyl thiol (rxn06282; conditional)
  requires: S-alkylcysteine lyase (EC 4.4.1.6)
DNA 4,6-diamino-5-formamidopyrimidine <=> H2O + H+ + DNA adenine (rxn06284; conditional)
ATP + Tropomyosin <=> ADP + H+ + O-Phosphotropomyosin (rxn06290; conditional)
S-Adenosyl-L-methionine + DNA cytosine <=> S-Adenosyl-homocysteine + H+ + DNA N4-methylcytosine (rxn06293; conditional)
H2O + Monoterpenyl diphosphate <=> PPi + H+ + Monoterpenol (rxn06295; conditional)
S-Adenosyl-L-methionine + tRNA uridine <=> H+ + 5-Methylthioadenosine + tRNA 3-(3-amino-3-carboxypropyl)-uridine (rxn06297; conditional)
tRNA uridine <=> tRNA pseudouridine (rxn06298; conditional)
S-Adenosyl-L-methionine + Nocardicin E <=> H+ + 5-Methylthioadenosine + Isonocardicin A (rxn06304; conditional)
H2O + Plasmenylcholine <=> 1-Alkenylglycerophosphocholine + Alkanate (rxn06312; gapfilling)
2 NADPH + 2 O2 + 2 H+ + Aromadendrin <=> 2 H2O + 2 NADP + Ampelopsin (rxn06317; conditional)
ADP + beta-L-Aldose 1-phosphate <=> Phosphate + ADP-aldose (rxn06322; conditional)
H2O + alpha-L-Fucoside <=> Alcohol + L-Fucose (rxn06328; conditional)
UDP-glucose + H+ + Polyprenyl phosphate <=> UDP + Polyprenylphosphate-glucose (rxn06338; conditional)
NADP + 11beta-Hydroxysteroid <=> NADPH + H+ + 11-Oxosteroid (rxn06341; conditional)
  requires: 11beta-hydroxysteroid dehydrogenase (EC 1.1.1.146)
(R)-3-Hydroxyacyl-CoA <=> H2O + cis-2,3-Dehydroacyl-CoA (rxn06347; conditional)
H2O + 6-Phospho-beta-D-galactoside <=> Alcohol + 6-Phospho-D-galactose (rxn06349; conditional)
ATP + beta-Adrenergic receptor <=> ADP + H+ + Phospho-beta-adrenergic receptor (rxn06357; conditional)
S-Adenosyl-L-methionine + Phospholipid olefinic fatty acid <=> S-Adenosyl-homocysteine + H+ + Phospholipid methylene fatty acid (rxn06372; conditional)
S-Adenosyl-L-methionine + Phospholipid olefinic fatty acid <=> S-Adenosyl-homocysteine + H+ + Phospholipid cyclopropane fatty acid (rxn06373; conditional)
H2O + H+ + S-Aryl-L-cysteine <=> NH3 + Pyruvate + RSH (rxn06404; conditional)
NADP + R-CHOH-R' <=> NADPH + H+ + R-CO-R' (rxn06412; conditional)
  requires: carbonyl reductase (NADPH) (EC 1.1.1.184)
NAD + L-Glycol <=> NADH + H+ + 2-Hydroxycarbonyl compound (rxn06416; conditional)
  requires: L-glycol dehydrogenase (EC 1.1.1.185)
NADP + L-Glycol <=> NADPH + H+ + 2-Hydroxycarbonyl compound (rxn06417; conditional)
  requires: L-glycol dehydrogenase (EC 1.1.1.185)
ATP + NH3 + Diphthine <=> ADP + Phosphate + H+ + Diphthamide (rxn06425; conditional)
UDP-glucose + Glycogenin <=> UDP + H+ + alpha-D-Glucosylglycogenin (rxn06453; conditional)
PPi + Nebularine <=> Phosphate + H+ + Purine mononucleotide (rxn06458; conditional)
H2O + 1,4-Lactone <=> H+ + 4-Hydroxyacid (rxn06461; conditional)
H+ + Protoaphin aglucone <=> H2O + Xanthoaphin (rxn06468; conditional)
S-Adenosyl-L-methionine + m7G(5')pppAm <=> S-Adenosyl-homocysteine + H+ + m7G(5')pppm6Am (mRNA containing an N6,2'-O-dimethyladenosine cap) (rxn06484; conditional)
Base Q + tRNA guanine <=> Guanine + tRNA queuine (rxn06485; conditional)
UDP-glucose + Anthocyanidin <=> UDP + H+ + Anthocyanidin-3-O-D-glucoside (rxn06487; conditional)
H2O + Deoxylimonate <=> H+ + Deoxylimononic acid D-ring-lactone (rxn06488; conditional)
H2O + Monoamide of a dicarboxylic acid <=> NH3 + Dicarboxylate (rxn06489; conditional)
ATP + 5'-Dephospho-DNA <=> ADP + 5'-Phospho-DNA (rxn06503; conditional)
S-Alkyl-L-cysteine S-oxide <=> Dehydroalanine + Alkyl sulfenate (rxn06517; conditional)
H2O + H+ + Monocarboxylic acid amide <=> NH3 + Carboxylic acid (rxn06522; conditional)
NAD + Protein dithiol <=> NADH + H+ + Protein disulfide (rxn06525; conditional)
S-Adenosyl-L-methionine + Histone-L-lysine <=> S-Adenosyl-homocysteine + H+ + Histone N6-methyl-L-lysine (rxn06537; conditional)
ATP + O-Alkylglycerone <=> ADP + H+ + O-Alkylglycerone phosphate (rxn06539; conditional)
GSH + [Glu(-Cys)]n-Gly <=> Glycine + [Glu(-Cys)]n+1-Gly (rxn06540; conditional)
Alkylamine + Protein glutamine <=> NH3 + Protein N5-alkylglutamine (rxn06546; conditional)
H2O + [Pyruvate kinase] phosphate <=> Phosphate + H+ + [Pyruvate kinase] (rxn06550; conditional)
D-Glutamine + D-Glutamyl-peptide <=> NH3 + H+ + 5-Glutamyl-D-glutamyl-peptide (rxn06555; gapfilling)
ATP + Myosin heavy chain <=> ADP + H+ + Myosin heavy-chain phosphate (rxn06560; conditional)
O2 + Peptide tryptophan <=> Peptide formylkynurenine (rxn06561; conditional)
  requires: peptide-tryptophan 2,3-dioxygenase (EC 1.13.11.26)
UDP-glucose + (Glycerophosphate)n <=> UDP + alpha-D-Glucosylpoly(glycerol phosphate) (rxn06565; conditional)
S-Adenosyl-L-methionine + Calmodulin L-lysine <=> S-Adenosyl-homocysteine + H+ + Calmodulin N6-methyl-L-lysine (rxn06570; conditional)
H2O + N5-Acyl-L-ornithine ester <=> Alcohol + H+ + N5-Acyl-L-ornithine (rxn06573; conditional)
UDP-glucose + N6-Alkylaminopurine <=> UDP + H+ + N6-Alkylaminopurine-7-beta-D-glucoside (rxn06574; conditional)
H2O + S-(2-Hydroxyacyl)glutathione <=> GSH + 2-Hydroxy carboxylate (rxn06584; conditional)
S-Adenosyl-L-methionine + Cytochrome c L-lysine <=> S-Adenosyl-homocysteine + H+ + Cytochrome c N6-methyl-L-lysine (rxn06602; conditional)
ATP + CoA + alpha,omega-Dicarboxylic acid <=> PPi + AMP + omega-Carboxyacyl-CoA (rxn06607; conditional)
S-Adenosyl-L-methionine + Protein L-isoaspartate <=> S-Adenosyl-homocysteine + Protein L-isoaspartate methyl ester (rxn06614; conditional)
H2O + alpha-Amino acid ester <=> Alcohol + H+ + alpha-Amino acid (rxn06615; conditional)
H2O + N-Substituted aminoacyl-tRNA <=> H+ + tRNA + N-Substituted amino acid (rxn06624; conditional)
H2O + O2 + Peptidyl-L-lysyl-peptide <=> NH3 + H2O2 + Peptidyl-allysyl-peptide (rxn06625; conditional)
  requires: protein-lysine 6-oxidase (EC 1.4.3.13)
ATP + H+ + Deoxynucleoside phosphate <=> ADP + Deoxynucleoside diphosphate (rxn06630; conditional)
Peptidylproline (omega=180) <=> Peptidylproline (omega=0) (rxn06633; conditional)
  requires: peptidylprolyl isomerase (EC 5.2.1.8)
ATP + RNA 3'-terminal-phosphate <=> PPi + AMP + RNA terminal-2',3'-cyclic-phosphate (rxn06634; conditional)
  requires: RNA-3'-phosphate cyclase (EC 6.5.1.4)
PPi + Microsomal-membrane protein <=> Phosphate + H+ + O-Phospho-microsomal-membrane protein (rxn06645; conditional)
Protein L-cysteine + DNA containing 6-O-methylguanine <=> Protein S-methyl-L-cysteine + DNA containing guanine (rxn06647; conditional)
H2O + alpha-N-Peptidyl-L-glutamine <=> NH3 + alpha-N-Peptidyl-L-glutamate (rxn06658; conditional)
H2O + 1-Alkyl-sn-glycero-3-phosphoethanolamine <=> H+ + Aminoethanol + 1-Alkyl-sn-glycero-3-phosphate (rxn06665; conditional)
ATP + [Isocitrate dehydrogenase (NADP+)] <=> ADP + H+ + [Isocitrate dehydrogenase (NADP+)] phosphate (rxn06680; conditional)
ATP + Low-density lipoprotein L-serine <=> ADP + H+ + Low-density lipoprotein O-phospho-L-serine (rxn06681; conditional)
H2O + Protein alpha-D-glucosyl-1,2-beta-D-galactosyl-L-hydroxylysine <=> D-Glucose + Protein beta-D-galactosyl-L-hydroxylysine (rxn06713; conditional)
  requires: protein-glucosylgalactosylhydroxylysine glucosidase (EC 3.2.1.107)
NADPH + O2 + MPTP <=> H2O + NADP + 1-Methyl-4-phenyl-1,2,3,6-tetrahydropyridine N-oxide (rxn06719; conditional)
Peptidyl-tRNA + Aminoacyl-tRNA <=> H+ + tRNA + Peptidyl-aminoacyl-tRNA (rxn06764; conditional)
S-Adenosyl-L-methionine + [Cytochrome c] methionine <=> S-Adenosyl-homocysteine + [Cytochrome c] S-methylmethionine (rxn06769; conditional)
S-Adenosyl-L-methionine + Histone-arginine <=> S-Adenosyl-homocysteine + H+ + Histone-N(omega)-methylarginine (rxn06770; conditional)
S-Adenosyl-L-methionine + [Myelin basic protein]-arginine <=> S-Adenosyl-homocysteine + H+ + [Myelin basic protein]-N(omega)-methylarginine (rxn06771; conditional)
1-Radyl-2-lyso-sn-glycero-3-phosphoethanolamine + 1-Radyl-2-acyl-sn-glycero-3-phosphocholine <=> 1-Alkyl-sn-glycero-3-phosphocholine + 1-Alkyl-2-acylglycerophosphoethanolamine (rxn06772; conditional)
2-Acetyl-1-alkyl-sn-glycero-3-phosphocholine + 1-Radyl-2-acyl-sn-glycero-3-phospholipid <=> 1-Alkyl-sn-glycero-3-phosphocholine + 1-Radyl-2-acetyl-sn-glycero-3-phospholipid (rxn06773; conditional)
(2S)-2-Methylacyl-CoA <=> (2R)-2-Methylacyl-CoA (rxn06774; conditional)
Undecaprenyl-diphospho-N-acetylmuramoyl-(N-acetylglucosamine)-L-alanyl-D-glutaminyl-L-lysyl-D-alanyl-D-alanine + 5 Glycyl-tRNA(Gly) <=> 5 H+ + Undecaprenyl-diphospho-N-acetylmuramoyl-(N-acetylglucosamine)-L- alanyl-D-glutaminyl-L-lysyl-(glycyl)5-D-alanyl-D-alanine + 5 tRNA(Gly) (rxn06836; gapfilling)
Undecaprenyl-diphospho-N-acetylmuramoyl-(N-acetylglucosamine)-L-alanyl-D-glutaminyl-meso-2,6-diaminopimeloyl-D-alanyl-D-alanine + 5 Glycyl-tRNA(Gly) <=> 5 H+ + Undecaprenyl-diphospho-N-acetylmuramoyl-(N-acetylglucosamine)-L- alanyl-D-glutaminyl-meso-2,6-diaminopimeloyl-(glycyl)5-D-alanyl-D- alanine + 5 tRNA(Gly) (rxn06838; gapfilling)
UDP + H+ + TGDG <=> UDP-galactose + DGDG (rxn06849; gapfilling)
UDP + H+ + Gal-alpha1->3(Fuc-alpha1->2)Gal-beta1->3GlcNAc-beta1->3LacCer <=> UDP-galactose + Fuc-alpha1->2Gal-beta1->3GlcNAc-beta1->3Gal-beta1->4Glc-beta1-1'Cer (rxn06856; gapfilling)
UDP-glucose + 1,2-Diacyl-3-O-(alpha-D-glucopyranosyl)-sn-glycerol <=> UDP + H+ + Glcalpha1->2Glcalpha1->3acyl2Gro (rxn06869; conditional)
Protein serine <=> [Protein]-D-serine (rxn06870; conditional)
S-Adenosyl-L-methionine + [Ribulose-1,5-bisphosphate-carboxylase]-lysine <=> S-Adenosyl-homocysteine + H+ + [Ribulose-1,5-bisphosphate-carboxylase]-N6-methyl-L-lysine (rxn06871; conditional)
UDP-glucose + cis-p-Coumarate <=> UDP + H+ + 4'-O-beta-D-Glucosyl-cis-p-coumarate (rxn06897; conditional)
3-Chloro-cis,cis-muconate <=> Cl- + 4-Carboxymethylenebut-2-en-4-olide (rxn06910; conditional)
O2 + 2 Ethylenzene <=> 2 (S)-1-Phenylethanol (rxn06913; gapfilling)
H2O + Formyl-L-methionyl peptide <=> Formate + Methionyl peptide (rxn06947; conditional)
H2O + 2 H+ + N-Carbamoyl-L-amino acid <=> CO2 + NH3 + L-Amino acid (rxn06968; conditional)
2 H2O + 3-(Acyloxy)acyl group of bacterial toxin <=> 2 Carboxylic acid + 3-Hydroxyacyl group of bacterial toxin (rxn06969; conditional)
H2O + H+ + Amidines <=> NH3 + Amide (rxn07059; gapfilling)
2 NADPH + 2 O2 + 2 H+ + Luteolin <=> 2 H2O + 2 NADP + Myricetin (rxn07115; conditional)
2 NADPH + 2 O2 + 2 H+ + Apigenin <=> 2 H2O + 2 NADP + Tricetin (rxn07116; conditional)
NADH + H+ + 3,5,7,9,11,13,15-Heptaoxo-hexadecanoyl-[acp] <=> NAD + 3,5,7,11,13,15-Heptaoxo-9-hydroxy-hexadecanoyl-[acp] (rxn07128; gapfilling)
NADH + H+ + 3,5,7,9,11,13,15-Heptaoxo-heptadecanoyl-[acp] <=> NAD + 3,5,7,11,13,15-Heptaoxo-9-hydroxy-heptadecanoyl-[acp] (rxn07129; gapfilling)
NADH + H+ + 3,5,7,9,11,13,15-Heptaoxo-octadecanoyl-[acp] <=> NAD + 3,5,7,11,13,15-Heptaoxo-9-hydroxy-octadecanoyl-[acp] (rxn07130; gapfilling)
NADH + H+ + 3,5,7,9,11,13,15,17,19-Nonaoxo-eicosanoyl-[acp] <=> NAD + 9-Hydroxy-3,5,7,11,13,15,17,19-nonaoxo-eicosanoyl-[acp] (rxn07136; gapfilling)
NADH + H+ + 3,5,7,9,11,13,15,17,19-Nonaoxo-henicosanoyl-[acp] <=> NAD + 9-Hydroxy-3,5,7,11,13,15,17,19-nonaoxo-henicosanoyl-[acp] (rxn07137; gapfilling)
NADH + H+ + 3,5,7,9,11,13,15,17,19-Nonaoxo-docosanoyl-[acp] <=> NAD + 9-Hydroxy-3,5,7,11,13,15,17,19-nonaoxo-docosanoyl-[acp] (rxn07138; gapfilling)
S-Adenosyl-L-methionine + Pyrrole-2-carboxyl-[pcp] <=> S-Adenosyl-homocysteine + H+ + 5-Methyl-pyrrole-2-carboxyl-[pcp] (rxn07153; gapfilling)
S-Adenosyl-L-methionine + beta-Keto-L-tyrosyl-[pcp] <=> S-Adenosyl-homocysteine + H+ + 3-Methyl-beta-keto-L-tyrosyl-[pcp] (rxn07157; gapfilling)
H2O + 1-Phosphatidyl-1D-myo-inositol 3,4-bisphosphate <=> Phosphate + Phosphatidylinositol 4-phosphate (rxn07174; conditional)
S-Adenosyl-L-methionine + [Cytochrome c]-arginine <=> S-Adenosyl-homocysteine + H+ + [Cytochrome c]-N(omega)-methylarginine (rxn07215; conditional)
NADPH + O2 + H+ + Glyceocarpin <=> 2 H2O + NADP + Glyceollin (rxn07250; conditional)
H2O + 17-O-Acetylajmaline <=> Acetate + H+ + Ajmaline (rxn07344; conditional)
H2O + (9S,10S)-10-Hydroxy-9-(phosphonooxy)octadecanoate <=> Phosphate + (9S,10S)-9,10-Dihydroxyoctadecanoate (rxn07413; conditional)
H2O + Protein-Nomega-(ADP-D-ribosyl)-L-arginine <=> ADPribose + L-Arginyl-protein (rxn07443; conditional)
H2O + Protein-Nomega-(ADP-D-ribosyl)-L-arginine <=> ADPribose + L-Arginyl-protein (rxn07443; gapfilling)
H2O + cis-Stilbene oxide <=> (+)-(1R,2R)-1,2-Diphenylethane-1,2-diol (rxn07444; conditional)
  requires: microsomal epoxide hydrolase (EC 3.3.2.9)

These steps belong to the pathway Other reactions. (part 2 of 37)